Pathway figure: Our first-generation synthetic pathway toward artificial glutamate analogs
Paper: PMC2901232
